LINC00526 (Homo sapiens): relations recorded in Comparative Toxicogenomics Database
Pathway Commons computed the links between genes from records about chemicals. Many just mean that two genes share a chemical or a treatment in the cited papers.

LINC00526 has its expression controlled by NOG [PMID 27188386].
LINC00526 is affected by 4,4'-sulfonyldiphenol [PMID 31601247]; Vitamin E [PMID 19244175]; all-trans-retinoic acid [PMID 23724009]; benzo[a]pyrene [PMID 32234424]; butanal [PMID 26079696]; copper(II) sulfate [PMID 19549813]; cyclosporin A [PMID 20106945]; dorsomorphin [PMID 27188386]; fulvestrant [PMID 31601247]; methylmercury chloride [PMID 28001369]; pentanal [PMID 26079696]; phenylmercury acetate [PMID 26272509, 27188386]; quercetin [PMID 21632981]; silicon dioxide [PMID 25895662]; testosterone enanthate [PMID 17440010]; valproic acid [PMID 23179753, 25979313, 29154799].